# NanR (SiaQ) regulon

Organism: Vibrio vulnificus CMCP6
Source: RegPrecise 3
Regulator type: Transcription factor
Regulation mode: repressor
Size: 10 genes in 2 operons
Method: comparative genomics reconstruction; positions are relative to the first gene's start codon

Regulated operons:
- nanE-nanK-nagA. Site: GATGAAGATTATTTTCAAA at -190 (score 6.1). Genes: nanE (VV20734): N-acetylmannosamine-6-phosphate 2-epimerase (EC 5.1.3.9); nanK (VV20735): N-acetylmannosamine kinase (EC 2.7.1.60); nagA (VV20736): N-acetylglucosamine-6-phosphate deacetylase (EC 3.5.1.25).
- siaP-siaS-siaT-nanA-nanR-nanM-nanM. Site: TTTGAAAATAATCTTCATC at -189 (score 6.1). Genes: siaP (VV20733): TRAP-type transport system, periplasmic component, predicted N-acetylneuraminate-binding protein; siaS (VV20732): TRAP-type transport system, small permease component, predicted N-acetylneuraminate transporter; siaT (VV20731): TRAP-type transport system, large permease component, predicted N-acetylneuraminate transporter; nanA (VV20730): N-acetylneuraminate lyase (EC 4.1.3.3); nanR (VV20729): Sialic acid utilization regulator, RpiR family; nanM (VV20727): Sialic acid-induced transmembrane protein YjhT(NanM), possible mutarotase; nanM (VV20726): Sialic acid-induced transmembrane protein YjhT(NanM), possible mutarotase.

Biological process: Sialic acid utilization
Effector: N-acetylmannosamine-6-phosphate
Regulator family: RpiR
Regulator locus tag: VV20729
Regulog: NanR (SiaQ) - Vibrionales
